Pathway figure: Molecular and Functional Analysis of Sunitinib-Resistance Induction in Human Renal Cell Carcinoma Cells
Paper: Molecular and Functional Analysis of Sunitinib-Resistance Induction in Human Renal Cell Carcinoma Cells. Magdalena Rausch, et al. Int J Mol Sci. 2021 Jun;22(12):6467. PMC8235637, F3
Candidate Homo sapiens genes, from OCR of the figure and alias matching: LAMP1, LAMP2, KIT, FLT3, RET, MTOR, LPAR1, RHOA, LPAR2, LPAR3, LPAR4, CTNNB1, CDH1, HDAC7, CD36
Candidate Mus musculus genes, from OCR of the figure and alias matching: Lamp1, Lamp2, Kit, Flt3, Ret, Mtor, ras, Lpar1, Rhoa, Lpar2, Src, Lpar3, Lpar4, Ctnnb1, Cdh1, Hdac7, Cd36

Caption: Cellular changes induced through chronic treatment with sunitinib resulting in sunitinib resistance. Schematic representation of induced cellular changes in response to sunitinib treatment, mainly focusing on autophagy, chemotaxis and stereoisomerisation after lysosomal accumulation. Sunitinib inhibits the signal transduction via Akt/mTOR, Ras/MAPK and PKC through binding to the ATP-binding site of numerous cell membrane receptors, i.e., PDGFR, c-KIT, FLT-3, RET, VEGFR. Lysosomal accumulation: Lysosomes store sunitinib, where the acidic pH inhibits the reconversion from (E) to (Z). Cells might have intrinsic selectivity to stereoisomers, which could be linked to efflux. Lysosomal storage further induces autophagy by dysregulating autophagy-related proteins, i.e., LAMP, LAMTOR, MAPK and MTOR activator and LC3. Lysophatidic acid: Sunitinib treatment induces the production of lysophatidic acid, which binds to lysophosphatidic acid receptors (LAPR) that are linked to G-protein signaling. Dependent on the subsequent signaling pathway, cellular functions, i.e., cytoskeleton remodeling, adherens junction assembly, angiogenesis-influencing proteins and chemotaxis, will be downregulated. Legend: ATP = adenosine triphosphate; CD36 = integral membrane protein; c-Src = protein kinase; FAK = focal adhesion kinase; FKHR = Forkhead box protein O1 (FOXO1); FLT3 = fms like tyrosine kinase 3; GSK3 = serine/threonine protein kinase (Glycogen synthase kinase 3); HDAC = histone deacetylase; KIT = tyrosine kinase; LAMP = lysosome associated membrane protein; LAMTOR = endosomal/lysosomal adaptor and mitogen activated protein kinase; LAPR = lysophosphatidic acid receptor; MAPK = mitogen activated protein kinase; PDGFR = platelet derived growth factor receptor; LC3 = light chain 3; PKC = protein kinase C; PRKD = serine/threonine protein kinase; RET = tyrosine protein kinase receptor; RhoA = Ras homolog family member A; Tiam = T-lymphoma invasion and metastasis-inducing protein 1; VEGFR = vascular endothelial GFR.
